Caption: The effect of hypoxia and the role of NPs in tumor immunity. The hypoxic state in TME contributes to the immunosuppression in TME in multiple ways. First, the elevated levels of anaerobic metabolites, such as adenosine and lactate, impair the functions of CTL by affecting the production of IFN-γ. Second, hypoxia promotes the accumulation of immunosuppressive cells, such as MDSCs and Tregs, and also facilitates the conversion of macrophages from anti-tumorigenic phenotype TAM1 to pro-tumorigenic TAM2. Finally, hypoxia promotes the secretion of immunosuppressive factors, such as TGF-β and VEGF. TGF-β is a crucial factor in the transition of fibroblasts to CAF. VEGF promotes tumor angiogenesis. The excessive production of VEGF leads to the imbalance between the pro-angiogenic and anti-angiogenic factors, which results in rapid but aberrant tumor vessel formation, further exacerbating the hypoxic state in TME. (1) NPs modified with MnO2 react with H2O2 in TME and produce sufficient oxygen. (2) Another strategy is that NPs loaded with oxygen directly release oxygen in TME. PFC with extremely high oxygen solubility has the ability to load large amounts of oxygen. NPs encapsulating PFC exhibit high oxygen binding capacity and release oxygen in situ. (3) In addition, NPs with Ce4+ or RLX can inhibit the formation of CAF. Ce4+ prevents the TGF-β1-initiated and ROS-triggered formation of myofibroblasts which produce pro-invasive molecules promoting tumor invasion. RLX inhibits the differentiation of pancreatic stellate cells, the precursors of CAFs, by inhibiting pSmad2 signaling pathway. (4) NPs also can deliver cytotoxic drugs (such as chemotherapeutic drugs or navitoclax) to directly attack CAFs. Navitoclax, an inhibitor of Bcl-2, induces apoptosis of CAFs. (5) NPs regulate abnormal tumor vasculature by delivering VEGF inhibitor or VDA. The VEGF inhibitor can suppress the binding of VEGF to their receptors on endothelial cells and block the VEGF signaling pathway, inhibiting tumor angiogenesis. VDAs disrupt existing tumor blood vessels by the induction of endothelial cells apoptosis mediated by TNFα.; Abbreviations: Bcl-2, B-cell lymphoma 2; CAFs, cancer-associated fibroblasts; TAMs, tumor-associated macrophages; CTL, cytotoxic T lymphocytes; VEGF, vascular endothelial growth factor; MDSCs, myeloid-derived suppressor cells; TGF-β1, transforming growth factor β1; TME, tumor microenvironment; TNF-α, tumor necrosis factor alpha; Tregs, regulatory T cells; NPs, nanoparticles; VDA, vasculature disrupting agent; RLX, relaxin-2.
Paper: The application of nanoparticles in cancer immunotherapy: Targeting tumor microenvironment. Muyue Yang, et al. Bioact Mater. 2021 Jul;6(7):1973-1987. PMC7773537, F4
Pathway figure: Effect of hypoxia and the role of NPs in tumor immunity
